MIBiG BGC0003027: Marinomycin A, Marinomycin B, Marinomycin C, Marinomycin D

Organism: Streptomyces sp. 71268 (NCBI taxon 3002640)
Biosynthetic class: PKS, Type I (ketide length 14)
Locus: CP114200, positions 7493342-7586193. Evidence linking the locus to the compound: Correlation of genomic and metabolomic data [doi:10.1021/acschembio.2c00958]
Annotation: completeness complete, quality high, entry pending.

Compounds
- Marinomycin A: C58H76O14, 996.5235 Da; class Macrocyclic polyketide; moieties Dilactone polyene; SMILES C[C@@H](O)C[C@H]1C[C@@H](O)C\C=C\[C@@H](O)C[C@@H](O)C\C(C)=C\C=C\C=C\C=C\C2=C(C(O)=CC=C2)C(=O)O[C@@H](C[C@@H](C)O)C[C@@H](O)C\C=C\[C@@H](O)C[C@@H](O)C\C(C)=C\C=C\C=C\C=C\C2=C(C(O)=CC=C2)C(=O)O1; bioactivity: antitumor, antibacterial; structure evidence: MS/MS [doi:10.1021/acschembio.2c00958]; database ids npatlas:NPA014739
- Marinomycin B: C58H76O14, 996.5235 Da; class Macrocyclic polyketide; moieties Dilactone polyene; SMILES C[C@@H](O)C[C@H]1C[C@@H](O)C\C=C\[C@@H](O)C[C@@H](O)C\C(C)=C\C=C\C=C\C=C/C2=C(C(O)=CC=C2)C(=O)O[C@@H](C[C@@H](C)O)C[C@@H](O)C\C=C\[C@@H](O)C[C@@H](O)C\C(C)=C\C=C\C=C\C=C/C2=C(C(O)=CC=C2)C(=O)O1; bioactivity: antitumor, antibacterial; structure evidence: MS/MS [doi:10.1021/acschembio.2c00958]; database ids npatlas:NPA016230
- Marinomycin C: C58H76O14, 996.5235 Da; class Macrocyclic polyketide; moieties Dilactone polyene; SMILES C[C@@H](O)C[C@H]1C[C@@H](O)C\C=C\[C@@H](O)C[C@@H](O)C\C(C)=C\C=C\C=C\C=C/C2=C(C(O)=CC=C2)C(=O)O[C@@H](C[C@@H](C)O)C[C@@H](O)C\C=C\[C@@H](O)C[C@@H](O)C\C(C)=C\C=C\C=C\C=C\C2=C(C(O)=CC=C2)C(=O)O1; bioactivity: antitumor, antibacterial; structure evidence: MS/MS [doi:10.1021/acschembio.2c00958]; database ids npatlas:NPA016088
- Marinomycin D: C59H78O14, 1010.5392 Da; class Macrocyclic polyketide; moieties Dilactone polyene; SMILES CC[C@H](C[C@H]1C[C@H](CC=C[C@H](C[C@H](CC(=CC=CC=CC=CC2=C(C(=CC=C2)O)C(=O)O[C@H](C[C@H](CC=C[C@H](C[C@H](CC(=CC=CC=CC=CC3=C(C(=CC=C3)O)C(=O)O1)C)O)O)O)C[C@@H](C)O)C)O)O)O)O; bioactivity: antitumor, antibacterial; structure evidence: MS/MS [doi:10.1021/acschembio.2c00958]; database ids npatlas:NPA014493

Genes, in cluster order
- soxR (OYE22_30075, WEV28960.1): redox-sensitive transcriptional activator SoxR. predicted role: regulatory
- OYE22_30080 (WEV28961.1): YiaA/YiaB family inner membrane protein
- OYE22_30090 (WEV28962.1): SMI1/KNR4 family protein
- OYE22_30095 (WEV28963.1): S8 family serine peptidase. predicted role: biosynthetic, additional; domains Peptidase_S8
- OYE22_30100 (WEV28964.1): ABC transporter permease
- OYE22_30105 (WEV30044.1): ABC transporter ATP-binding protein. predicted role: transport
- OYE22_30110 (WEV30045.1): GntR family transcriptional regulator. predicted role: regulatory
- OYE22_30115 (WEV28965.1): endonuclease/exonuclease/phosphatase family protein
- OYE22_30120 (WEV28966.1): DUF4232 domain-containing protein
- OYE22_30125 (WEV28967.1): ribonuclease HI
- OYE22_30130 (WEV28968.1): SDR family oxidoreductase. predicted role: biosynthetic, additional; domains RmlD_sub_bind
- OYE22_30135 (WEV28969.1): hypothetical protein
- OYE22_30140 (WEV28970.1): beta-ketoacyl synthase N-terminal-like domain-containing protein. predicted role: biosynthetic; domain order PKS_KS(Iterative-KS)
- OYE22_30145 (WEV30046.1): acyltransferase domain-containing protein. predicted role: biosynthetic; domain order PKS_AT
- fabD (OYE22_30150, WEV28971.1): ACP S-malonyltransferase. predicted role: biosynthetic; domain order PKS_AT; EC 2.3.1.39
- OYE22_30155 (WEV28972.1): enoyl-CoA hydratase/isomerase. predicted role: biosynthetic, additional; domain order ECH; EC 4.2.1.17
- OYE22_30160 (WEV28973.1): beta-ketoacyl synthase N-terminal-like domain-containing protein. predicted role: biosynthetic, additional; domain order PKS_KS(Trans-AT-KS) - PKS_DH2
- OYE22_30165 (WEV28974.1): SDR family oxidoreductase. predicted role: biosynthetic; domain order PKS_KR - PKS_PP - PKS_KS(Trans-AT-KS) - PP-binding - PKS_KS(Trans-AT-KS) - Trans-AT_docking
- OYE22_30170 (WEV28975.1): SDR family NAD(P)-dependent oxidoreductase. predicted role: biosynthetic; domain order PKS_PP - PKS_KS(Trans-AT-KS) - Trans-AT_docking - PKS_DH2 - PKS_KR - PKS_PP - PKS_KS(Trans-AT-KS) - Trans-AT_docking - PP-binding - PKS_KS(Trans-AT-KS) - Trans-AT_docking - PP-binding - PKS_KS(Trans-AT-KS) - Trans-AT_docking - ACP_beta - ACP_beta - ACP_beta
- OYE22_30175 (WEV28976.1): SDR family NAD(P)-dependent oxidoreductase. predicted role: biosynthetic; domain order PKS_KS(Trans-AT-KS) - PKS_DH2 - PKS_KR - PKS_PP - PKS_KS(Trans-AT-KS) - Trans-AT_docking - PKS_DH2 - PKS_KR - PKS_PP - PKS_KS(Trans-AT-KS) - Trans-AT_docking - PKS_DH2
- OYE22_30180 (WEV28977.1): SDR family NAD(P)-dependent oxidoreductase. predicted role: biosynthetic; domain order PKS_KR - PKS_PP - PKS_KS(Trans-AT-KS) - ACP - Trans-AT_docking - PKS_PP - PKS_KS(Trans-AT-KS) - PKS_DHt - PKS_PP - PKS_KR
- OYE22_30185 (WEV28978.1): beta-ketoacyl synthase N-terminal-like domain-containing protein. predicted role: biosynthetic; domain order PKS_KS(Hybrid-KS) - PKS_AT - PKS_DH2 - PP-binding - Thioesterase
- OYE22_30190 (WEV28979.1): hydroxymethylglutaryl-CoA synthase family protein. predicted role: biosynthetic, additional
- OYE22_30195 (WEV28980.1): polyketide synthase. predicted role: biosynthetic, additional; domain order ECH
- OYE22_30200 (WEV28981.1): acyl carrier protein. predicted role: biosynthetic, additional; domain order PP-binding
- fabG (OYE22_30205, WEV28982.1): 3-oxoacyl-[acyl-carrier-protein] reductase. predicted role: biosynthetic, additional; domain order PKS_KR; EC 1.1.1.100
- OYE22_30210 (WEV28983.1): universal stress protein
- OYE22_30215 (WEV28984.1): S41 family peptidase. predicted role: biosynthetic, additional; domains Peptidase_S41
- OYE22_30220 (WEV28985.1): amidohydrolase family protein
- OYE22_30225 (WEV28986.1): hypothetical protein
- OYE22_30230 (WEV28987.1): serine hydrolase. predicted role: biosynthetic, additional
- OYE22_30235 (WEV28988.1): excinuclease ABC subunit UvrA. predicted role: transport
- OYE22_30240 (WEV28989.1): VOC family protein
- OYE22_30245 (WEV28990.1): helix-turn-helix transcriptional regulator. predicted role: regulatory
- OYE22_30250 (WEV30105.1): hypothetical protein
- OYE22_30255 (WEV28991.1): hypothetical protein
- OYE22_30260 (WEV28992.1): hypothetical protein
- OYE22_30265 (WEV28993.1): VOC family protein
- OYE22_30270 (WEV28994.1): FABP family protein
- OYE22_30275 (WEV28995.1): phosphoribosyltransferase family protein

References: doi:10.1021/acschembio.2c00958, doi:10.1021/ja0558948